SynGO synapse annotation of Slc3a2
GO-CAM causal activity model. Organism: Mus musculus.
Rationale: 4F2_MOUSE was identified in the proteome of the immuno-purified presynaptic active zone from mouse brain.. Experimental description: "C57BL/6N mice of both sexes and 12-13 weeks of age were obtained from Charles River (Sulzfeld, Germany) or from in-house breeding." p. 115

Annotated activities:
1. activity of Slc3a2 [cell fractionation, mass spectrometry: PMID 24534009]
   occurs in: synapse (part of brain) [PMID 24534009]

Gene products: Slc3a2